Organism: Homo sapiens
Source: OmniPath, functional category of intercellular communication

Members (1):
- LGALS3BP

Category: matrix adhesion regulator